Compound: Lasiocarpine
KEGG compound C10341
Also called: 7-Angelyl-9-lasiocarpylheliotridine

## Properties
Formula: C21H33NO7
Exact mass: 411.2257
Mol weight: 411.49

## Classification
Phytochemical compounds > Alkaloids > Alkaloids derived from ornithine > Pyrrolizidine alkaloids
Natural toxins > Phytotoxins > Alkaloids > Pyrrolizidine alkaloids

## Cross-references
CAS: 303-34-4
PubChem: 12527
KNApSAcK: C00002097
NIKKAJI: J4.477F
